Organism: Clostridium difficile 630
Source: RegPrecise 3
Regulator type: RNA regulatory element
Size: 1 genes in 1 operons
Method: comparative genomics reconstruction; positions are relative to the first gene's start codon

Regulated operons:
Operon metS
  Element: ATTACAAGCTATGAA... at -331 (score 104.8)
  metS (CD3540): Methionyl-tRNA synthetase (EC 6.1.1.10)

Regulon: T-box(Met) regulon
Biological process: Amino acid metabolism
Effector: Met-tRNA
Regulator family: RF00230
Regulog: T-box(Met) - Clostridiaceae
